ITGAE (integrin, alpha E (antigen CD103, human mucosal lymphocyte antigen 1; alpha polypeptide))
Signalling relations curated in SPIKE. Organism: Homo sapiens.

- Interacts with: CHFR (IP) [PMID 16169070]